Reaction: hydrogencarbonate (MNXM1094693) [side 1] + glutathione (MNXM490899) [side 1] + Prostaglandin-f2beta (MNXM740258) [side 2] = hydrogencarbonate (MNXM1094693) [side 2] + glutathione (MNXM490899) [side 2] + Prostaglandin-f2beta (MNXM740258) [side 1]
Mass and charge balanced. Transport between compartments.
Compounds:
- hydrogencarbonate (MNXM1094693; chebi:17544), CHO3, charge -1, SMILES [H]OC(=O)[O-]
- glutathione (MNXM490899; chebi:57925), C10H16N3O6S, charge -1, SMILES [NH3+][C@@H](CCC(=O)N[C@@H](CS)C(=O)NCC(=O)[O-])C(=O)[O-]
- Prostaglandin-f2beta (MNXM740258; biggM:HC02216), C20H33O5, charge -1, SMILES CCCCC[C@H](O)/C=C/[C@@H]1[C@@H](CC=CCCCC(=O)[O-])[C@H](O)C[C@H]1O

The same reaction in each source database:
- BiGG: Reduced glutathione [extracellular] + Bicarbonate [extracellular] + Prostaglandin-f2beta [cytosol] = Reduced glutathione [cytosol] + Bicarbonate [cytosol] + Prostaglandin-f2beta [extracellular]
- VMH: Bicarbonate [cytosol] + Reduced glutathione [cytosol] + prostaglandin-f2beta [extracellular] => Bicarbonate [extracellular] + Reduced glutathione [extracellular] + prostaglandin-f2beta [cytosol]

Names: Resistance-Nodulation-Cell Division (RND)
EC numbers: 2.A.60.1.2
Source identifiers: BiGG r2332, VMH r2332
MetaNetX MNXR106229
